Infantile Neuroaxonal Dystrophy
Organism: Homo sapiens
Source: DisGeNet, disease

Members (3):
NAGA, PLA2G6, TECPR2